Avermectin B1b monosaccharide (cpd08762) in ModelSEED biochemistry

formula C40H58O11, charge 0, mass 714.0; SMILES CO[C@H]1C[C@H](O[C@@H]2/C(C)=C/C[C@@H]3C[C@@H](C[C@]4(C=C[C@H](C)[C@@H](C(C)C)O4)O3)OC(=O)[C@@H]3C=C(C)[C@@H](O)[C@H]4OC/C(=C\C=C\[C@@H]2C)[C@]43O)O[C@@H](C)[C@@H]1O; InChIKey NJTGMYOUKBELLQ-SVNGNTECSA-N

KEGG C11965

Formed in:
- dTDP-L-oleandrose + Avermectin B1b aglycone <=> H+ + dTDP + Avermectin B1b monosaccharide (rxn04357, EC 2.4.1.-)
Consumed in:
- dTDP-L-oleandrose + Avermectin B1b monosaccharide <=> H+ + dTDP + Avermectin B1b (rxn04358, EC 2.4.1.-)